MNXR143711: L-phenylalanine,tetrahydrobiopterin:oxygen oxidoreductase (3-hydroxylating)

Reaction: (6R)-L-erythro-5,6,7,8-tetrahydrobiopterin (MNXM1364259) + O2 (MNXM735438) + L-phenylalanine (MNXM741664) = 3-hydroxy-L-phenylalanine (MNXM17330) + (4aS,6R)-4a-hydroxy-L-erythro-5,6,7,8-tetrahydrobiopterin (MNXM31340)
Mass and charge balanced.
Compounds:
- (6R)-L-erythro-5,6,7,8-tetrahydrobiopterin (MNXM1364259; chebi:59560), C9H15N5O3, charge 0, SMILES C[C@H](O)[C@H](O)[C@H]1CNC2=C(N1)C(=O)NC(N)=N2
- O2 (MNXM735438; chebi:15379), O2, charge 0, SMILES O=O
- L-phenylalanine (MNXM741664; chebi:58095), C9H11NO2, charge 0, SMILES [NH3+][C@@H](CC1=CC=CC=C1)C(=O)[O-]
- 3-hydroxy-L-phenylalanine (MNXM17330; chebi:78290), C9H11NO3, charge 0, SMILES [NH3+][C@@H](CC1=CC=CC(O)=C1)C(=O)[O-]
- (4aS,6R)-4a-hydroxy-L-erythro-5,6,7,8-tetrahydrobiopterin (MNXM31340; chebi:15642), C9H15N5O4, charge 0, SMILES C[C@H](O)[C@H](O)[C@H]1CNC2=NC(N)=NC(=O)[C@]2(O)N1
EC numbers: 1.14.16.7 (phenylalanine 3-monooxygenase)

The same reaction in each source database:
- KEGG R10729 (L-phenylalanine,tetrahydrobiopterin:oxygen oxidoreductase (3-hydroxylating)): L-Phenylalanine + Tetrahydrobiopterin + Oxygen <=> 3-Hydroxy-L-phenylalanine + 4a-Hydroxytetrahydrobiopterin
- Rhea 41532: (6R)-L-erythro-5,6,7,8-tetrahydrobiopterin + L-phenylalanine + O2 = 3-hydroxy-L-phenylalanine + (4aS,6R)-4a-hydroxy-L-erythro-5,6,7,8-tetrahydrobiopterin
- ModelSEED rxn40463 (L-phenylalanine,tetrahydrobiopterin:oxygen oxidoreductase (3-hydroxylating)): O2 + L-Phenylalanine + Tetrahydrobiopterin = 4a-Hydroxytetrahydrobiopterin + 3-Hydroxy-L-phenylalanine
- ModelSEED rxn43390: O2 + L-Phenylalanine + Tetrahydrobiopterin = 4alpha-hydroxy-5,6,7,8-tetrahydrobiopterin + 3-Hydroxy-L-phenylalanine
